Details from the STRING interaction diagrams within the global transcriptome profiles of Pink1-deficient mouse cerebellar tissue
Progression of pathology in PINK1-deficient mouse brain from splicing via ubiquitination, ER stress, and mitophagy changes to neuroinflammation. Sylvia Torres-Odio, et al. J Neuroinflammation. 2017;14:154. PMC5541666, Fig. 1

Details from the STRING interaction diagrams within the global transcriptome profiles of Pink1-deficient mouse cerebellar tissue. a At age 6 weeks, a network of splicing factors around Srsf10 was dysregulated. Red symbols indicate membrane-associated factors. The complete profile interaction diagram can be found in Additional file : Fig. S1A. b At age 18 months, a much denser network including inflammatory factors like Creb3, Irf3, Nfkbia, Mapk8, Mapk9, and Stat1 was dysregulated. Components of the “Toll-like receptor signaling pathway” factors are highlighted in red color. The complete profile interaction diagram can be found in Additional file : Fig. S1C

Possible Homo sapiens genes, matched automatically to the figure's text: SYNCRIP, USP38, TRA2A, ISY1, CPSF6, SERBP1, SRSF10, KCTD15, YTHDC1, EXO5, PCF11, ARHGEF39, TOLLIP, RAB3GAP2, GPSM1, ADCY3, CCNE1, FZD1, AHI1, PIK3CB, WNT6, FZD2, RABGAP1L, CLMN, GSKIP, MAPK8, PPP3CB, PIK3R3, SEMA5A, MMP14, PTPRT, RNF128, RAC1, TRABD, FKRP, MAPK9, IKBKG, MAP2K4, SVOP, SCAMP1, JAK2, MAPK1, ZFAND5, NCK1, SEMA6D, CHUK, CREB3, LIMA1, MAPK14, AKT3, POLE3, SNX16, POLE4, AKT2, AKT1, SLC45A4, POLD2, AGK, IRF3, STAT1, KPNA1, NFKBIA, MRAS, YWHAB, KRAS, CYLD, LGI2, SLCO3A1
